Organism: Oryctolagus cuniculus
Specific function: This peptide has antibiotic, anti-fungi and antiviral activity. It also inhibits corticotropin (ACTH) stimulated corticosterone production.
Domains: Defensin_1 (PF00323), Defensin_propep (PF00879)

Pathways
NOD-like receptor signaling pathway (map04621); Staphylococcus aureus infection (map05150); Transcriptional misregulation in cancer (map05202)

Gene Ontology
Biological process: defense response to fungus; killing of cells of other organism; defense response to bacterium; defense response to virus
Cellular component: extracellular space

References
PMID 2745983, PMID 8439302, PMID 6643497, PMID 1311240, PMID 1445872, PMID 1445873

Protein: Corticostatin-4 (gene (REFSEQ) MACROPHAGE CATIONIC PEPTIDE 2, UniProt P01377, HMDBP12755); also called Antiadrenocorticotropin peptide IV, Corticostatin IV, Macrophage antibiotic peptide MCP-2, CS-IV, NP-2